MNXR169024: reaction in the MetaNetX namespace

Reaction: reduced [NADPH--hemoprotein reductase] (MNXM1090405) + androst-4-ene-3,17-dione (MNXM730402) + O2 (MNXM735438) = oxidized [NADPH--hemoprotein reductase] (MNXM1090406) + 6beta-hydroxyandrost-4-ene-3,17-dione (MNXM151517) + H2O (WATER)
Not balanced or not checked.
Compounds:
- reduced [NADPH--hemoprotein reductase] (MNXM1090405; rheaG:11964)
- androst-4-ene-3,17-dione (MNXM730402; chebi:16422), C19H26O2, charge 0, SMILES C[C@]12CCC(=O)C=C1CC[C@@H]1[C@@H]2CC[C@]2(C)C(=O)CC[C@@H]12
- O2 (MNXM735438; chebi:15379), O2, charge 0, SMILES O=O
- oxidized [NADPH--hemoprotein reductase] (MNXM1090406; rheaG:11965)
- 6beta-hydroxyandrost-4-ene-3,17-dione (MNXM151517; chebi:87571), C19H26O3, charge 0, SMILES C[C@]12CCC(=O)C=C1[C@H](O)C[C@@H]1[C@@H]2CC[C@]2(C)C(=O)CC[C@@H]12
- H2O (WATER; mnx:WATER), H2O, charge 0, SMILES [H]O[H]

The same reaction in each source database:
- Rhea 47256: androst-4-ene-3,17-dione + reduced [NADPH--hemoprotein reductase] + O2 = 6beta-hydroxyandrost-4-ene-3,17-dione + oxidized [NADPH--hemoprotein reductase] + H2O + H(+)
